A compound

Properties:
* Formula: C8H8O2
* Exact mass: 136.0524
* Mol weight: 136.15

Reactions:
* 2 Acetophenone + Oxygen <=> 2 this compound (R05427, EC 1.14.12.12)

Pathways:
* Ethylbenzene degradation (map00642)
* Microbial metabolism in diverse environments (map01120)

The compound described above: 2-Hydroxyacetophenone
KEGG compound C07189
Also called: omega-Hydroxyacetophenone

Cross-references:
* CAS: 582-24-1
* PubChem: 9398
* PDB-CCD: HXT[PDBj]
* NIKKAJI: J20.038G
